Medium-chain specific acyl-CoA dehydrogenase, mitochondrial (ACADM, UniProt P11310)

Organism: Homo sapiens
Cofactors: FAD
EC: 1.3.8.7
Copies in the complex: 4

Reactions catalysed:
Butyryl-CoA + electron-transfer flavoprotein <=> Crotonoyl-CoA + Reduced electron-transfer flavoprotein
Palmityl-CoA + electron-transfer flavoprotein => (2E)-Hexadecenoyl-CoA + Reduced electron-transfer flavoprotein
Tetradecanoyl-CoA  + electron-transfer flavoprotein => (2E)-Tetradecenoyl-CoA + Reduced electron-transfer flavoprotein
Lauroyl-CoA + electron-transfer flavoprotein => (2E)-Dodecenoyl-CoA + Reduced electron-transfer flavoprotein
Decanoyl-CoA + electron-transfer flavoprotein => (2E)-Decenoyl-CoA + Reduced electron-transfer flavoprotein
Octanoyl-CoA + electron-transfer flavoprotein => (2E)-Octenoyl-CoA + Reduced electron-transfer flavoprotein
Hexanoyl-CoA + electron-transfer flavoprotein => (2E)-Hexenoyl-CoA + Reduced electron-transfer flavoprotein
Isovaleryl-CoA + electron-transfer flavoprotein <=> 3-Methylcrotonyl-CoA + Reduced electron-transfer flavoprotein
Isobutyryl-CoA + electron-transfer flavoprotein <=> Methacrylyl-CoA + Reduced electron-transfer flavoprotein
2-Methylbutyryl-CoA + electron-transfer flavoprotein <=> Tiglyl-CoA + Reduced electron-transfer flavoprotein
Acrylyl-CoA + electron-transfer flavoprotein <=> Propionyl-CoA + Reduced electron-transfer flavoprotein
Lauroyl-CoA + electron-transfer flavoprotein => (2E)-Tetradecenoyl-CoA + Reduced electron-transfer flavoprotein
Lauroyl-CoA + electron-transfer flavoprotein => (2E)-Decenoyl-CoA + Reduced electron-transfer flavoprotein

Reactions it takes part in:
 => Hydroxymethylglutaryl-CoA synthase, mitochondrial + NADP-dependent malic enzyme + Cholesterol 7-alpha-monooxygenase + 7-alpha-hydroxycholest-4-en-3-one 12-alpha-hydroxylase + Sterol 26-hydroxylase, mitochondrial + Lipoprotein lipase + Long-chain-fatty-acid--CoA ligase 1 + Peroxisomal bifunctional enzyme + Cytochrome P450 4A11 + Non-specific lipid-transfer protein + Peroxisomal acyl-coenzyme A oxidase 2 + Carnitine O-palmitoyltransferase 2, mitochondrial + Long-chain specific acyl-CoA dehydrogenase, mitochondrial + Medium-chain specific acyl-CoA dehydrogenase, mitochondrial

Function:
This enzyme is specific for acyl chain lengths of 4 to 16.